L-arginine degradation via ADI pathway in Thermoplasma acidophilum (strain ATCC 25905 / DSM 1728 / JCM 9062 / NBRC 15155 / AMRC-C165)

Class: Amino-acid degradation

Sub-pathway: carbamoyl phosphate from L-arginine
Step 2 of 2: Ornithine carbamoyltransferase, catabolic, gene arcB (Ta1330), UniProt Q9HIK9, EC 2.1.3.3
  carbamoyl phosphate + L-ornithine = L-citrulline + phosphate + H(+) [RHEA:19513]
  Location: Cytoplasm
  Function: Reversibly catalyzes the transfer of the carbamoyl group from carbamoyl phosphate (CP) to the N(epsilon) atom of ornithine (ORN) to produce L-citrulline.
  Evidence for the pathway: by sequence model
